aminodeoxychorismate synthase (ADCS, UniProt Q8LPN3)

Organism: Arabidopsis thaliana
EC: 2.6.1.85

Function
Aminodeoxychorismate synthase (ADCS), located in the chloroplast, catalyzes the first reaction in the pABA subpathway of folate biosynthesis whereby chorismate is converted to aminodeoxychorismate. In Arabidopsis thaliana, ADCS is a bipartite protein containing tandem domains homologous to the PabA and PabB subunits of E. coli ADCS.

Reactions catalysed
Chorismate + L-Glutamine => L-Glutamic acid + 4-amino-4-deoxychorismate